Pathway: NAD(+) biosynthesis
Organism: Anaeromyxobacter sp. (strain K)

Class: Cofactor biosynthesis

Sub-pathway: deamido-NAD(+) from nicotinate D-ribonucleotide
Step 1 of 1: Probable nicotinate-nucleotide adenylyltransferase, gene nadD (AnaeK_1454), UniProt B4UJX6, EC 2.7.7.18
  nicotinate beta-D-ribonucleotide + ATP + H(+) = deamido-NAD(+) + diphosphate [RHEA:22860]
  Evidence for the pathway: by sequence model
